One subsystem of iLB1027_lipid, a genome-scale metabolic model of Phaeodactylum tricornutum CCAP 1055/1: 11 reactions and 11 genes.

1. NAD(P) transhydrogenase, EC 1.6.1.5, 1.6.1.2
   H+ [cytosol] + Nicotinamide adenine dinucleotide - reduced [mitochondria] + Nicotinamide adenine dinucleotide phosphate [mitochondria] → H+ [mitochondria] + Nicotinamide adenine dinucleotide [mitochondria] + Nicotinamide adenine dinucleotide phosphate - reduced [mitochondria]
   Genes: (Phatr3_EG02222 and Phatr3_EG02401) or PHATRDRAFT_25840
   Rhea 47995, 47992; MetaNetX MNXR104804

2. NAD kinase, EC 2.7.1.23
   ATP + Nicotinamide adenine dinucleotide → ADP + H+ + Nicotinamide adenine dinucleotide phosphate  (chloroplast)
   Genes: PHATRDRAFT_12501

3. L-aspartate:oxygen oxidoreductase
   L-Aspartate + Nicotinamide adenine dinucleotide → H+ + Iminoaspartate + Nicotinamide adenine dinucleotide - reduced  (mitochondria)
   Genes: PHATRDRAFT_30807

4. Quinolinate synthase, EC 2.5.1.72
   Dihydroxyacetone phosphate + Iminoaspartate → 2 H2O + H+ + Phosphate + Quinolinate  (mitochondria)
   Genes: PHATRDRAFT_14735

5. Nicotinate-nucleotide diphosphorylase (carboxylating), EC 2.4.2.19
   2 H+ + 5-Phospho-alpha-D-ribose 1-diphosphate + Quinolinate → CO2 + Nicotinate D-ribonucleotide + Diphosphate  (cytosol)
   Genes: PHATRDRAFT_16599
   Rhea 12735, 12733; KEGG R03348; MetaNetX MNXR101980

6. Nicotinate-nucleotide adenylyltransferase, EC 2.7.7.18, 2.7.7.1
   ATP + H+ + Nicotinate D-ribonucleotide → Deamino-NAD+ + Diphosphate  (cytosol)
   Rhea 22863, 22861; KEGG R03005; MetaNetX MNXR101978

7. Deamino-NAD+ nucleotidohydrolase, EC 3.6.1.22, 3.6.1.9
   Deamino-NAD+ + H2O → AMP + 2 H+ + Nicotinate D-ribonucleotide  (cytosol)
   Genes: PHATRDRAFT_16157
   KEGG R03004; MetaNetX MNXR97624

8. Nicotinate-mononucleotide adenylyltransferase, EC 6.3.5.1
   ATP + Deamino-NAD+ + L-Glutamine + H2O → AMP + L-Glutamate + H+ + Nicotinamide adenine dinucleotide + Diphosphate  (cytosol)
   Genes: PHATRDRAFT_45509
   Rhea 24385, 24384; KEGG R00257; MetaNetX MNXR97678

9. NAD(P) transhydrogenase (B-specific)
   Nicotinamide adenine dinucleotide + Nicotinamide adenine dinucleotide phosphate - reduced ⇌ Nicotinamide adenine dinucleotide - reduced + Nicotinamide adenine dinucleotide phosphate  (chloroplast)
   Genes: PHATRDRAFT_45428

10. NAD transhydrogenase, EC 1.6.1.3, 1.6.1.2, 1.6.1.1
   Nicotinamide adenine dinucleotide + Nicotinamide adenine dinucleotide phosphate - reduced → Nicotinamide adenine dinucleotide - reduced + Nicotinamide adenine dinucleotide phosphate  (cytosol)
   Genes: PHATR_10581
   Rhea 11692, 11695; KEGG R00112; MetaNetX MNXR101898

11. NAD kinase  mitochondrial, EC 2.7.1.23
   ATP + Nicotinamide adenine dinucleotide → ADP + H+ + Nicotinamide adenine dinucleotide phosphate  (mitochondria)
   Genes: PHATRDRAFT_12501
   Rhea 18631, 18632; KEGG R00104; MetaNetX MNXR101882

Subsystem: Cofactor biosynthesis: Nicotinate and Nicotinamide metabolism